Transcription factor: ZFP42 (ZFP42 zinc finger protein)
Organism: Homo sapiens
Source: CollecTRI
Content: signed transcription factor to target gene interactions collected from curated and text-mined resources

Activated targets (3):
- CCNB1 (cyclin B1): ExTRI, NTNU curated; PMID 23939908
- CCNB2 (cyclin B2): NTNU curated; PMID 23939908
- ZFP42 (ZFP42 zinc finger protein): ExTRI, NTNU curated, TFactS; PMID 16714766, 20232320, 9528758

Repressed targets (1):
- MAP2K3 (mitogen-activated protein kinase kinase 3): ExTRI, NTNU curated; PMID 20463961

Targets with no sign in the literature, counted as activated by default (15):
- AKT1 (AKT serine/threonine kinase 1): ExTRI; PMID 20018810
- BDKRB2 (bradykinin receptor B2): ExTRI; PMID 23939908
- BMP4 (bone morphogenetic protein 4): ExTRI; PMID 17068183
- DKK1 (dickkopf Wnt signaling pathway inhibitor 1): ExTRI; PMID 17068183
- DPPA4 (developmental pluripotency associated 4): ExTRI; PMID 17068183
- DPPA5 (developmental pluripotency associated 5): ExTRI; PMID 22989381
- FGF4 (fibroblast growth factor 4): ExTRI; PMID 22378194
- LEFTY2 (left-right determination factor 2): ExTRI; PMID 17068183
- LIN28A (lin-28 RNA binding posttranscriptional regulator A): ExTRI; PMID 24042128
- PIK3R1 (phosphoinositide-3-kinase regulatory subunit 1): ExTRI; PMID 20018810
- RLIM (ring finger protein, LIM domain interacting): ExTRI; PMID 22596162
- SOCS3 (suppressor of cytokine signaling 3): ExTRI; PMID 18237746
- SPARC (secreted protein acidic and cysteine rich): ExTRI; PMID 8105479
- THY1 (Thy-1 cell surface antigen): ExTRI; PMID 17068183
- UTF1 (undifferentiated embryonic cell transcription factor 1): ExTRI; PMID 22989381
